Slc7a3 (MGI:MGI:1100521)
GO-CAM causal activity model. Organism: Mus musculus.

Annotated activities:
- Slc7a3 has L-arginine transmembrane transporter activity [direct assay: PMID 9334265]
- Slc7a3 has L-lysine transmembrane transporter activity [direct assay: PMID 9334265]
- Slc7a3 has basic amino acid transmembrane transporter activity [direct assay: PMID 9334265]
- Slc7a3 acts causally upstream of or within L-arginine transmembrane transport [direct assay: PMID 9334265]
Other statements:
- Slc7a3 (located in plasma membrane) [sequence similarity: PMID 9334265]